MIR9-3 (Homo sapiens): relations recorded in Comparative Toxicogenomics Database

MIR9-3 is affected by (S)-colchicine [PMID 35134991]; Arsenic [PMID 25304211]; arsenite(3-) [PMID 23974009]; benzo[a]pyrene [PMID 27901495].